Organism: Oryza sativa

Steps (the source gives no order):

Reaction 1: Formation of L-Gln from L-Glu in cytosol
L-glutamate is converted to L-glutamine by enzymatic activity of glutamate--ammonia ligase.
Reaction: NH3 + ATP + L-Glu -> ADP + L-Gln + Pi
Takes place in: cytosol
Catalyst: glutamate-ammonia ligase, glutamine synthetase activity (EC 6.3.1.2)
Where:
  L-Glu = L-glutamate(1-)
  L-Gln = L-glutamine zwitterion
  glutamate-ammonia ligase = any of glutamate-ammonia ligase (GLN1-2), glutamate-ammonia ligase (GLN1-3), glutamate-ammonia ligase (GLN1-1)
Follows, from another pathway: nitrite+a reduced ferredoxin->ammonia+H2O+an oxidized ferredoxin
Leads on, in another pathway, to: L-glutamine+2-oxaloglutarate+ 2 reduced ferredoxins->2 L-glutamate+2 oxidized ferredoxins; glutamate synthesis (NADH dependent) plastidic

Reaction 2: Formation of L-Gln from L-Glu in plastid
Reaction: ATP + L-Glu + NH3 -> ADP + L-Gln + Pi
Takes place in: plastid stroma
Catalyst: glutamate-ammonia ligase (GLN2), glutamine synthetase activity (EC 6.3.1.2)
Leads on, in another pathway, to: Conversion of L-Gln to L-Glu catalyzed by NADH-GOGAT; Conversion of L-Gln to L-Glu catalyzed by Fd-GOGAT

Members (4): GLN1-1, GLN1-2, GLN1-3, GLN2

These steps make up the pathway: Glutamine biosynthesis I
Plant Reactome R-OSA-1119293; GO: L-glutamine biosynthetic process (GO:1901704)

Part of: Amino acid biosynthesis

Glutamine synthase (glutamate ammonia ligase) catalyzes assimilation of inorganic NH4+ to genrate the organic product glutamine. Three cytosolic glutamine synthases (OSGS1) genes and one chloroplastic glutamine synthase (OSGS2) genes are reported.
Developed by Gramene.org
References, PMID: 24634487